dGTPase (EC 3.1.5.1): catalytic mechanism

Deoxyguanosinetriphosphate triphosphohydrolase (dGTPase) is a triphosphohydrolase that has a preference for dGTP over other dNTPs, they hydrolase dGTP to form deoxyguanosine and triphosphate. Escherichia coli dGTPase (Dgt) has been shown to have a strong single-stranded DNA-binding (ssDNA) activity [PMID:25694425] which is thought to act as an allosteric regulator.
Reference protein: Deoxyguanosinetriphosphate triphosphohydrolase, dgt (P15723) of Escherichia coli (strain K12)
Reaction: dGTP(4-) (CHEBI:61429) + water (CHEBI:15377) => 2'-deoxyguanosine (CHEBI:17172) + triphosphate(5-) (CHEBI:18036) + hydron (CHEBI:15378)

Catalytic residues:
- His69 (His69 in PDB 4x9e chain A, CATH 1.10.3210.10): metal ligand
- Asp268 (Asp268 in PDB 4x9e chain A): metal ligand
- Asp118 (Asp118 in PDB 4x9e chain A, CATH 1.10.3210.10): metal ligand
- His117 (His117 in PDB 4x9e chain A, CATH 1.10.3210.10): metal ligand
- Arg442 (Arg442 in PDB 4x9e chain B): unknown

Mechanism proposal 1 (rating 1 of 3): The mechanism for this protein has not yet been elucidated.
Step 1. 
References: Structure of Escherichia coli dGTP triphosphohydrolase: a hexameric enzyme with DNA effector molecules. (PMID:25694425); The purification and properties of deoxyguanosine triphosphate triphosphohydrolase from Escherichia coli. (PMID:2826481)
